MNXR194520: reaction in the MetaNetX namespace

Reaction: L-alanine (MNXM1105732) + xanthurenate (MNXM5989) + H2O (WATER) = pyruvate (MNXM23) + 3-hydroxy-L-kynurenine (MNXM728564)
Mass and charge balanced.

The same reaction in each source database:
- Rhea 65908: 3-hydroxy-L-kynurenine + pyruvate = xanthurenate + L-alanine + H2O
